A pathway in Arabidopsis thaliana.

Steps of the pathway:
- Energy Deprivation -> KIN10:KIN11 complex
- KIN10:KIN11 complex -| NIA2
- KIN10:KIN11 complex -| SPS1 (SPS1F)
- KIN10:KIN11 complex -| HMG1
- UDP-Glucose -> TPS1
- Maltose -> Maltose
- Triosephosphate -> Triosephosphate
- Sucrose -> Sucrose
- Sucrose -> Fructose
- Sucrose -> Glucose
- Sucrose -| ATB2
- Sucrose -> UDP-Glucose
- Sucrose -> Sucrose [nucleus] (dashed line)
- Glucose -> G6P (catalysed by (HXK1, HXK2, HXK3))
- Glucose -> Glucose [nucleus]
- G6P -> T6P (catalysed by TPS1)
- T6P -> Trehalose (catalysed by TPP)
- T6P -> ADG2 (APL1)
- ADG2 (APL1) -> Starch
- Starch -> D-Glucose + Maltose + Triosephosphate
- D-Glucose => G6P (catalysed by (HXK1, HXK2, HXK3))
- D-Glucose -> Glucose
- UDP-Glucose -> UDP-Glucose
- (Fructose, Glucose) -> Glucose

Also drawn, without a connecting line: G-protein (GPA1 (GP ALPHA 1):RGS1:THF1 (PSB29) complex)

Gene products (16): ATB2, NIA2, KIN10, HXK1, HMG1, KIN11, SPS1F, GP ALPHA 1, TPS1, PAF1, EIN3, RGS1, PSB29, APL1, HXK2, HXK3

Small molecules: Trehalose, T6P, Sucrose, G6P, Triosephosphate, UDP-Glucose, TPP, D-Glucose, Maltose, Fructose, Glucose

This is the pathway: Glucose sensing and signaling
Organism: Arabidopsis thaliana. WikiPathways WP3860.
Classified as: signaling pathway

This pathway is modeled after Figure 1 in the Article "Sugar Sensing and Signaling" (See Bibliography). The discovery of several new molecules such as HXK1 and KIN10/11 have impacted the sugar regulation within a Arabidopsis therefore the figure above describes our insight into the sugar sensing and signaling network, and several of the molecular mechanisms that are included. Energy deprivation leads to mobilization of starch stored in chlorophyll to provide energy for the cell. Gene expression of proteins involved in energy regulation for the cell is also altered.

Notes on components:
- TF: Identifier not Found
- HUP1: Identifier not Found
- HUP2: Identifier not Found
- GBF-bZIP: Identifier not Found
References:
- Ramon M et al. (2008) Sugar sensing and signaling. Arabidopsis Book. PMID 22303242